# QRFP signalling
Organism: Homo sapiens
Source: CellChatDB v2

Ligand -> receptor pairs (+ joins subunits):
1. QRFP -> QRFPR (secreted signaling; PMID 25386115)

Ligand-side genes: QRFP (Orexigenic neuropeptide QRFP)
Receptor genes: QRFPR (Pyroglutamylated RF-amide peptide receptor)